Curated chemical-gene interactions, Comparative Toxicogenomics Database
Organism: Rattus norvegicus

The compound affects the expression of mRNA:
- Ncoa1, Pgr (PMID 19150460)

The compound results in increased expression of mRNA:
- Esr1 (PMID 19150460)

The compound results in decreased expression of mRNA:
- Esr2 (PMID 19150460)

Compound: 3-benzylidene camphor (MeSH C511303)
